Pathway figure: Mitochondrial Retrograde Signaling Contributes to Metabolic Differentiation in Yeast Colonies
Paper: Mitochondrial Retrograde Signaling Contributes to Metabolic Differentiation in Yeast Colonies. Vítězslav Plocek, et al. Int J Mol Sci. 2021 Jun;22(11):5597. PMC8198273, F6

Caption: Scheme of metabolic functions, induced by RTG pathway in U cells (A) and L cells (B). Proteins, the level of which increased upon Rtg protein activation, are in green, and related pathways in red. MOM, mitochondrial outer membrane; MIM, mitochondrial inner membrane; MT, mitochondria; PX, peroxisome; TCA, TCA cycle; GC, glyoxylate cycle; Ox-Ac, oxaloacetate; α-KG, α-ketoglutarate; PHP, 3-phosphohydroxypyruvate; 3PGA, 3-phosphoglycerate; D-2HG, D-2-hydroxyglutarate; MG, methylglyoxal; DHAP, dihydroxyacetone phosphate and GA3P, glyceraldehyde 3-phosphate. Reaction 1—predicted function of Dld3p in D-2HG metabolism; reaction 2—predicted function of Dld3p in MG metabolism.
